Reaction: L-valine + 4-methylsulfanyl-2-oxobutanoate = 3-methyl-2-oxobutanoate + L-methionine
Mass and charge balanced.
Compounds:
- L-valine (MNXM199; chebi:57762), C5H11NO2, charge 0, SMILES CC(C)[C@H]([NH3+])C(=O)[O-]
- 4-methylsulfanyl-2-oxobutanoate (MNXM276; chebi:16723), C5H7O3S, charge -1, SMILES CSCCC(=O)C(=O)[O-]
- 3-methyl-2-oxobutanoate (MNXM732866; chebi:11851), C5H7O3, charge -1, SMILES CC(C)C(=O)C(=O)[O-]
- L-methionine (MNXM738804; chebi:57844), C5H11NO2S, charge 0, SMILES CSCC[C@H]([NH3+])C(=O)[O-]

The same reaction in each source database:
- SABIO-RK: L-Valine + 4-Methylthio-2-oxobutanoate = alpha-Ketovaline + Methionine

Names: branched-chain-amino-acid transaminase
EC numbers: 2.6.1.42 (branched-chain-amino-acid transaminase)
Source identifiers: SABIO-RK 12602
MetaNetX MNXR131406
